Relations of Homo sapiens KCNH1 in Comparative Toxicogenomics Database, through Pathway Commons
Pathway Commons computed the links between genes from records about chemicals. Many just mean that two genes share a chemical or a treatment in the cited papers.

KCNH1 has its expression controlled by ESR1 [PMID 19351862].
KCNH1 has its state changed by SLC22A3 [PMID 17982510, 28597291].
KCNH1 is affected by 17beta-estradiol [PMID 19351862]; 3-[1-[4-(4-fluorophenyl)-4-oxobutyl]-4-piperidinyl]-1H-benzimidazol-2-one; CGP 52608 [PMID 28238834]; E-4031; FR900359 [PMID 37730182]; Resveratrol [PMID 25888808]; aflatoxin B1 [PMID 27153756]; astemizole [PMID 14985237, 16816845, 17520698, 20050851, 32533968]; barium(0) [PMID 10896755]; benzamides; benzo[a]pyrene [PMID 27901495]; cisplatin [PMID 27392435]; desmethylastemizole [PMID 16816845]; dibenzooxazepine; ethylparaben [PMID 37690743]; fulvestrant [PMID 19351862]; imipramine; piperidines; procyanidin B1; quinidine [PMID 17520698]; sulpiride; tamoxifen [PMID 19351862]; valproic acid [PMID 29154799]; wortmannin [PMID 17520698]; zoledronic acid [PMID 24714768].
KCNH1 is in a complex with RORA.